Fatty acid biosynthesis in Aspergillus terreus (strain NIH 2624 / FGSC A1156)

Class: Lipid metabolism

Member: Very-long-chain 3-oxoacyl-CoA reductase, gene ATEG_01423, UniProt Q0CY11, EC 1.1.1.330
  a very-long-chain (3R)-3-hydroxyacyl-CoA + NADP(+) = a very-long-chain 3-oxoacyl-CoA + NADPH + H(+) [RHEA:48680]
  Location: Endoplasmic reticulum membrane; Single-pass membrane protein
  Evidence for the pathway: by similarity
